Organism: Homo sapiens

Regulation collected from pathway and interaction resources:
HNF4A (Hepatocyte nuclear factor 4-alpha) acts on [this gene product] [SPIKE; PMID 18163890]
AR (Androgen receptor) regulates transcription of [this gene product] [HTRIdb; PMID 20610535]
NR1I2 (Nuclear receptor subfamily 1 group I member 2) induces transcription of [this gene product] [HTRI, HTRIdb, DoRothEA confidence D; PMID 19129222]
Transcription factors without a cited paper, each regulates transcription of [this gene product]: HNF4A [PAZAR, TFe, DoRothEA confidence A]

Intercellular roles and location: intracellular

Target: BPHL
Identifier: Q86WA6
Protein name: Serine hydrolase BPHL